Possible Homo sapiens genes, matched automatically to the figure's text: ACE, ECT, MCC, CIT, MAL

Caption: Summary of metabolic networks in iFermCell215. Metabolites with an asterisk are required for biomass production. Open hexagons indicate consumption of ATP (orange), NADH (green), NADPH (gray), and reduced ferredoxin (red). Closed hexagons indicate production of these compounds and consumption of ADP (orange), NAD+ (green), NADP+ (gray), and oxidized ferredoxin (red). For reversible reactions, larger arrowheads indicate the reaction directionality corresponding with consumption and/or production of ATP, NADH, NADPH, and reduced ferredoxin. Dashed lines indicate multiple reactions. Key reactions are indicated according to the abbreviations used in iFermCell215 (). Pathways are identified by number: (1) upper glycolysis; (2) phosphoketolase metabolism of fructose; (3) nonoxidative pentose phosphate pathway; (4) phosphoketolase metabolism of xylulose; (5) glycerol utilization; (6) lower glycolysis; (7) gluconeogenesis; (8) pyruvate formate lyase; (9) lactate metabolism; (10) pyruvate flavodoxin oxidoreductase; (11) pyruvate dehydrogenase; (12) acetate metabolism; (13) ethanol metabolism; (14) incomplete citric acid cycle with glyoxylate shunt; (15) anaplerotic metabolism of phosphoenolpyruvate, pyruvate, and oxaloacetate; (16) ATP citrate lyase; (17) propionate production via the acryloyl-CoA pathway; (18) propionate production via the methylmalonyl-CoA pathway; (19) even-chain reverse β-oxidation; (20) odd-chain reverse β-oxidation; (21) homoacetogenesis via the Wood-Ljungdahl pathway; (22) ferredoxin-dependent hydrogenase; (23) proton-translocating hydrogenase; (24) electron-confurcating hydrogenase; (25) proton-translocating ferredoxin:NAD+ oxidoreductase; (26) NAD(P) transhydrogenase. For clarity, not all reactions or metabolites are shown. More information on the reactions and metabolites contained in iFermCell215 is provided in .
Paper: Diagnosing and Predicting Mixed-Culture Fermentations with Unicellular and Guild-Based Metabolic Models. Matthew J. Scarborough, et al. mSystems. 2020 Sep-Oct;5(5):e00755-20. PMC7527139, FIG 1
Pathway figure: Summary of metabolic networks in iFermCell215
